Protein: STUB1 (STIP1 homology and U-box containing protein 1)
Species: Homo sapiens
Database: PhosphoSitePlus regulatory sites
Protein type: Adaptor/scaffold; EC 6.3.2.-; EC 6.3.2.19; Ligase; UBIQUITIN LIGASE; Ubiquitin conjugating system; Ubiquitin ligase
UniProt: Q9UNE7

Modified sites with a known effect (1):
- K30 ubiquitylation: SPSAQELkEQGNRLF | function: molecular association, regulation | note: K30A mutation disrupts interactions with HSPs | PMID 31619515
